Pathway figure: Pathway databases
Paper: Integrating In Silico Resources to Map a Signaling Network. Hanqing Liu, et al. Methods Mol Biol. ;1101:10.1007/978-1-62703-721-1_11. PMC3831179, F14
Candidate Homo sapiens genes, from OCR of the figure and alias matching: EGF, GRB2, STAT3, FOS, JUN, SRF

Caption: Pathway databases. (A) EGFR pathway map from BioCarta (http://www.biocarta.com/pathfiles/h_egfPathway.asp; permission to use this image was granted by BioCarta, LLC). (B) Overlap of pathway entities for the EGFR signaling pathway among pathway datasets retrieved from Netpath, BioCarta, Protein Lounge, STKE and Cell Designer (CellDes). 371 unique interactors were collectively identified using all five pathway databases. Out of these 371 interactors, only 103, 46, 32, 15 or 10 interactors were mentioned in at least two, three, four or all five databases, respectively. For investigators who are interested in only ‘High-Confidence’ datasets (), the 10 interactors identified in all five databases mentioned in this example, would be of particular interest.
